NOS2: innate immunity interactions
Curated in InnateDB. Organism: Homo sapiens.

- CALM1 interacts with NOS2 (physical association). comigration in non denaturing gel electrophoresis, PMID 19358819; affinity chromatography technology, PMID 23438482
- Complex of 3 interactors (physical association). anti bait coimmunoprecipitation, epithelial cell, embryonic kidney cell line, PMID 18029351
- Complex of 3 interactors (physical association; NOS2 dna). chromatin immunoprecipitation assay, epithelial cell, breast adenocarcinoma cell line, PMID 15950906
- EGFR interacts with NOS2 (physical association; NOS2 dna). chromatin immunoprecipitation assay, epithelial cell, breast adenocarcinoma cell line, PMID 15950906; affinity chromatography technology, epithelial cell, epidermis, PMID 15950906; electrophoretic mobility supershift assay, epithelial cell, epidermis, PMID 15950906
- ELAVL1 interacts with NOS2 (physical association; NOS2 dna). nucleic acid uv cross-linking assay, PMID 16126846
- FOS interacts with NOS2 (physical association; FOS dna, NOS2 dna). electrophoretic mobility supershift assay, epithelial cell, bronchial epithelium, PMID 15107292
- FOS physically interacts with NOS2 (physical interaction; NOS2 dna). electrophoretic mobility supershift assay, epithelial cell, tracheal epithelium, PMID 12788789
- NCOR1 interacts with NOS2 (physical association; NOS2 dna). chromatin immunoprecipitation assays, monocyte, peripheral blood, PMID 19864602
- NOS2 interacts with FXR1 (physical association; NOS2 dna). chromatin immunoprecipitation assays, monocyte, peripheral blood, PMID 19864602
- NOS2 interacts with JUN (physical association; NOS2 dna). electrophoretic mobility supershift assay, astrocyte, cerebellum, PMID 12020969
- NOS2 interacts with KLF6 (physical association; NOS2 dna). unspecified method, PMID 18053161; chromatin immunoprecipitation assay, T cell, T-lymphocyte cell line, PMID 12590140
- NOS2 interacts with NKRF (physical association; NOS2 dna). electrophoretic mobility supershift assay, epithelial cell of lung, lung adenocarcinoma cell line, PMID 12381793
- NOS2 interacts with RELA (physical association; NOS2 dna). unspecified method, PMID 11438703; chromatin immunoprecipitation assay, epithelial cell, melanoma cell line, PMID 18668140; chromatin immunoprecipitation assay, epithelial cell of lung, lung adenocarcinoma cell line, PMID 17720813; electrophoretic mobility supershift assay, epithelial cell of lung, lung adenocarcinoma cell line, PMID 11438703
- NOS2 interacts with RXRA (physical association; NOS2 dna). chromatin immunoprecipitation assay, epithelial cell, colorectal cancer cell line, PMID 19732722
- NOS2 interacts with SLC9A3R1 (physical association; NOS2 dna). two hybrid, PMID 17507652; pull down, epithelial cell, bronchial epithelial cell line, PMID 12080081
- NOS2 interacts with STAT1 (physical association; NOS2 dna). unspecified method, PMID 12788789; unspecified method, PMID 11438703; electrophoretic mobility supershift assay, epithelial cell, bronchial epithelium, PMID 15107292; electrophoretic mobility supershift assay, epithelial cell of lung, lung adenocarcinoma cell line, PMID 11438703
- NOS2 interacts with STAT3 (physical association; NOS2 dna). chromatin immunoprecipitation assay, epithelial cell, breast adenocarcinoma cell line, PMID 15950906; affinity chromatography technology, epithelial cell, epidermis, PMID 15950906; electrophoretic mobility supershift assay, epithelial cell, epidermis, PMID 15950906
- NOS2 physically associates with NOS2 (physical association; NOS2 as self, NOS2 as self; NOS2 dna, NOS2 dna). anti tag coimmunoprecipitation, epithelial cell, embryonic kidney cell line, PMID 19364813; comigration in gel electrophoresis, epithelial cell, embryonic kidney cell line, PMID 14614131; affinity chromatography technology, PMID 23438482
- NOS2 physically interacts with FOSL2 (physical interaction; NOS2 dna). electrophoretic mobility supershift assay, epithelial cell, lung cancer cell line, PMID 12788789
- NOS2 physically interacts with JUN (physical interaction; NOS2 dna). electrophoretic mobility supershift assay, epithelial cell, lung cancer cell line, PMID 12788789
- NOS2 physically interacts with JUND (physical interaction; NOS2 dna). electrophoretic mobility supershift assay, epithelial cell, lung cancer cell line, PMID 12788789
- NOS2 physically interacts with STAT1 (physical interaction; NOS2 dna). electrophoretic mobility supershift assay, epithelial cell, tracheal epithelium, PMID 12788789
- PPARG interacts with NOS2 (physical association; NOS2 dna). chromatin immunoprecipitation assay, epithelial cell, colorectal cancer cell line, PMID 19732722